Ddx28 (MGI:MGI:1919236)
GO-CAM causal activity model. Organism: Mus musculus.

Other statements:
- Ddx28 (located in mitochondrion) [PMID 18614015]